Pathway figure: Comprehensive overview of RSS-mediated immune regulation and therapeutic applications
Paper: Reactive sulfur species as emerging immunomodulators: mechanistic insights and therapeutic prospects. Youbang Chen, et al. Front Immunol. 2026 Jan 28;17(NA). PMC12890625, F1
Candidate Homo sapiens genes, from OCR of the figure and alias matching: CXCR2, TET1, NFYB, CD4, TNF, CBS

Caption: Comprehensive overview of RSS-mediated immune regulation and therapeutic applications. RSS function as central immunomodulators integrating innate and adaptive immunity through hierarchical mechanisms. Innate immunity(green): RSS regulate macrophage polarization via NF-κB and Nrf2 pathways, suppress neutrophil NETosis through ROS-MAPK-PAD4 axis inhibition, and modulate DC function via cysteine-GSH metabolic control. Adaptive immunity (blue): RSS enhance T cell activation, stabilize Treg differentiation through NFYB-Tet1/2 epigenetics, protect CD8+ T cells from ferroptosis, and regulate B cell antibody structure via disulfide persulfidation. RSS donors span fast-release (NaHS), slow-release (GYY4137), natural (DATS), polysulfide (PSCP), and pH-sensitive (JK-1) compounds. Advanced delivery systems include responsive nanocarriers, smart hydrogels, and targeted platforms. Therapeutic applications encompass metabolic diseases (T2DM, obesity, MASH), autoimmune disorders (MS, IBD), tumor immunity (melanoma, colorectal/ovarian/breast cancers), and inflammation (ALI, sepsis, asthma, Tuberculosis). This framework positions RSS as precision immunomodulators bridging redox metabolism and immune programming
